EC 2.7.11.17: Ca2+/calmodulin-dependent protein kinase (BRENDA) (part 9 of 17)

Ki:
- Ki values of the pseudosubstrates in nano- to micromolar range; eukaryota [Kemp 1991]
- inhibition kinetics for positively charged pea protein-derived peptides; Homo sapiens [Li 2005]

IC50:
- 0.0000333 mM for ARRKWQKTGHAVRAIGRLSS (calmodulin antagonist peptide, IC50: 33.3 nM in H2O, 10.6 nM in buffer containing 0.1% w/v Tween 80); eukaryota [Kemp 1991]
- 0.02 mM for 7H-benzimidazo(2,1-a)benz(de)isoquinoline-7-one-3-carboxylate (30°C, pH 7.5, mutant enzyme P274E); Homo sapiens [Kukimoto-Niino 2011]
- 0.039 mM for 8-[(6-chloropyrimidin-4-yl)oxy]quinoline (pH and temperature not specified in the publication, for HuH7 cells); Homo sapiens [Jameel 2017]
- 0.04 mM for 8-([6-[(5-methoxy-1H-benzimidazol-2-yl)sulfanyl]pyrimidin-4-yl]oxy)quinoline (pH and temperature not specified in the publication, for HuH7 cells: 0.04 mM); Homo sapiens [Jameel 2017]
- 0.046 mM for N-(4-methoxyphenyl)-6-(piperazin-1-yl)pyrimidin-4-amine (HuH7 cells, Eagle's medium, pH not specified in the publication, 37°C); Homo sapiens [Naz 2016b]
- 0.054 mM for 7-([6-[(5-methoxy-1H-benzimidazol-2-yl)sulfanyl]pyrimidin-4-yl]oxy)-4-methyl-2H-1-benzopyran-2-one (pH and temperature not specified in the publication, for HuH7 cells); Homo sapiens [Jameel 2017]
- 0.055 mM for 8-([6-[(naphthalen-2-yl)oxy]pyrimidin-4-yl]oxy)-1,4-dihydroquinoline (pH and temperature not specified in the publication, for HuH7 cells); Homo sapiens [Jameel 2017]
- 0.06 mM for 6-[(5-methoxy-1H-benzimidazol-2-yl)sulfanyl]-N-(4-methoxyphenyl)pyrimidin-4-amine (pH and temperature not specified in the publication, for HuH7 cells: 0.06 mM); Homo sapiens [Jameel 2017]
- 0.072 mM for 4-methyl-7-([6-[(quinolin-8-yl)oxy]pyrimidin-4-yl]oxy)-2H-1-benzopyran-2-one (pH and temperature not specified in the publication, for HuH7 cells); Homo sapiens [Jameel 2017]
- 0.104 mM for 2-[4-[6-(quinolin-8-yloxy)pyrimidin-4-yl]piperazin-1-yl]benzonitrile (HuH7 cells, Eagle's medium, pH not specified in the publication, 37°C); Homo sapiens [Naz 2016b]
- 0.116 mM for 3-([6-(quinolin-8-yloxy)pyrimidin-4-yl]oxy)aniline (HuH7 cells, Eagle's medium, pH not specified in the publication, 37°C); Homo sapiens [Naz 2016b]
- 0.124 mM for 7-[(6-chloropyrimidin-4-yl)oxy]-4-methyl-2H-1-benzopyran-2-one (fpH and temperature not specified in the publication, or HuH7 cells: 0.124 mM); Homo sapiens [Jameel 2017]
- 0.33 mM for 7-[(6-chloropyrimidin-4-yl)oxy]-4-methyl-2H-1-benzopyran-2-one (pH and temperature not specified in the publication, for HEH293 cells: 0.33 mM); Homo sapiens [Jameel 2017]
- 0.35 mM for 4-methyl-7-([6-[(quinolin-8-yl)oxy]pyrimidin-4-yl]oxy)-2H-1-benzopyran-2-one (pH and temperature not specified in the publication, for HEH293 cells); Homo sapiens [Jameel 2017]
- 0.38 mM for 8-([6-[(naphthalen-2-yl)oxy]pyrimidin-4-yl]oxy)-1,4-dihydroquinoline (pH and temperature not specified in the publication, for HEH293 cells); Homo sapiens [Jameel 2017]
- 0.5 mM for 7H-benzimidazo(2,1-a)benz(de)isoquinoline-7-one-3-carboxylate (30°C, pH 7.5, wild-type enzyme); Homo sapiens [Kukimoto-Niino 2011]

KM:
- Ka for calmodulin is 111 nM for isozyme alpha, and 21 nM for isozyme beta; Rattus norvegicus [Yamauchi 2005]
- Ka for calmodulin is 8.3 nM; Candida albicans [Dhillon 2003]
- developmental Pb2+ exposure of rats alters the reaction kinetics of CaMKII in the hippocampus compared to rats grown in absence of Pb2+; Rattus norvegicus [Toscano 2005]
- kinetic parameters, association with caldesmon does not alter enzymatic properties; Gallus gallus [Ikebe 1990]
- kinetics for binding of calmodulin; Homo sapiens [Chow 2005]
- reaction and calmodulin binding kinetics; Nicotiana tabacum [Ma 2004]
- 0.00074 mM for MAP2 (isozyme alpha); Rattus norvegicus [Yamauchi 2005]
- 0.00081 mM for MAP2 (isozyme beta); Rattus norvegicus [Yamauchi 2005]
- 0.0016 mM for microtubule associated protein 2 (epidermal growth factor activated cells); Rattus norvegicus [Hoshi 1989]
- 0.0049 mM for caldesmon (pH 7.5, 25°C); Gallus gallus [Ikebe 1990]
- 0.0064 mM for biotinylated Thr-Arg-Ser-Ala-Ile-Arg-Arg-Ala-Ser-Thr-Ile-Glu-Met-Pro-Gln-Gln-Ala-Arg-Gln (pH 7.6, 25°C, isoenzyme CaMK IIdelta); Homo sapiens [Huynh 2011]
- 0.0071 mM for ATP (pH 7.6, 25°C, isoenzyme CaMK IIalpha); Homo sapiens [Huynh 2011]
- 0.0072 mM for ATP (pH 7.6, 25°C, isoenzyme CaMK IIdelta); Homo sapiens [Huynh 2011]
- 0.0084 mM for biotinylated Thr-Arg-Ser-Ala-Ile-Arg-Arg-Ala-Ser-Thr-Ile-Glu-Met-Pro-Gln-Gln-Ala-Arg-Gln (pH 7.6, 25°C, isoenzyme CaMK IIgamma); Homo sapiens [Huynh 2011]
- 0.0097 mM for biotinylated Thr-Arg-Ser-Ala-Ile-Arg-Arg-Ala-Ser-Thr-Ile-Glu-Met-Pro-Gln-Gln-Ala-Arg-Gln (pH 7.6, 25°C, isoenzyme CaMK IIalpha); Homo sapiens [Huynh 2011]
- 0.012 mM for ATP (pH 7.5, 25°C); Gallus gallus [Ikebe 1990]
- 0.0128 mM for ATP (pH 7.6, 25°C, isoenzyme CaMK IIgamma); Homo sapiens [Huynh 2011]
- 0.013 mM for ATP (isozyme beta); Rattus norvegicus [Yamauchi 2005]
- 0.014 mM for ATP (isozyme alpha); Rattus norvegicus [Yamauchi 2005]
- 0.014 mM for ATP (pH 7.0, 30°C); Candida albicans [Dhillon 2003]
- 0.0158 mM for biotinylated Thr-Arg-Ser-Ala-Ile-Arg-Arg-Ala-Ser-Thr-Ile-Glu-Met-Pro-Gln-Gln-Ala-Arg-Gln (pH 7.6, 25°C, isoenzyme CaMK IIbeta); Homo sapiens [Huynh 2011]
- 0.02 mM for syntide-2 (pH 7.0, 30°C); Candida albicans [Dhillon 2003]
- 0.0221 mM for syntide-2 peptide; Nicotiana tabacum [Ma 2004]
- 0.0259 mM for ATP (pH 7.6, 25°C, isoenzyme CaMK IIbeta); Homo sapiens [Huynh 2011]
- 0.03 mM for ATP (epidermal growth factor activated cells); Rattus norvegicus [Hoshi 1989]
- 0.0445 mM for histone IIIS; Nicotiana tabacum [Ma 2004]
- 0.063 mM for Lys-Lys-Ala-Leu-Arg-Arg-Gln-Glu-Ala-Val-Asp-Ala-Leu (pH 7.0, 30°C); Candida albicans [Dhillon 2003]

kcat:
- 1.2 s-1 for ATP (pH 7.6, 25°C, isoenzyme CaMK IIalpha); Homo sapiens [Huynh 2011]
- 1.2 s-1 for biotinylated Thr-Arg-Ser-Ala-Ile-Arg-Arg-Ala-Ser-Thr-Ile-Glu-Met-Pro-Gln-Gln-Ala-Arg-Gln (pH 7.6, 25°C, isoenzyme CaMK IIalpha); Homo sapiens [Huynh 2011]
- 2.17 s-1 for myelin basic protein; Rattus norvegicus [Boulton 1991]
- 8 s-1 for ATP (pH 7.6, 25°C, isoenzyme CaMK IIbeta); Homo sapiens [Huynh 2011]
- 8 s-1 for biotinylated Thr-Arg-Ser-Ala-Ile-Arg-Arg-Ala-Ser-Thr-Ile-Glu-Met-Pro-Gln-Gln-Ala-Arg-Gln (pH 7.6, 25°C, isoenzyme CaMK IIbeta); Homo sapiens [Huynh 2011]
- 9.8 s-1 for ATP (pH 7.6, 25°C, isoenzyme CaMK IIgamma); Homo sapiens [Huynh 2011]
- 9.8 s-1 for biotinylated Thr-Arg-Ser-Ala-Ile-Arg-Arg-Ala-Ser-Thr-Ile-Glu-Met-Pro-Gln-Gln-Ala-Arg-Gln (pH 7.6, 25°C, isoenzyme CaMK IIgamma); Homo sapiens [Huynh 2011]
- 9.9 s-1 for ATP (pH 7.6, 25°C, isoenzyme CaMK IIdelta); Homo sapiens [Huynh 2011]
- 9.9 s-1 for biotinylated Thr-Arg-Ser-Ala-Ile-Arg-Arg-Ala-Ser-Thr-Ile-Glu-Met-Pro-Gln-Gln-Ala-Arg-Gln (pH 7.6, 25°C, isoenzyme CaMK IIdelta); Homo sapiens [Huynh 2011]

Specific activity:
- 0.00027 µmol/min/mg (histone III-S); Gallus gallus [Scott-Woo 1988]
- 0.00054 µmol/min/mg (aortic caldesmon); Gallus gallus [Scott-Woo 1988]
- 0.00063 µmol/min/mg (synapsin); Gallus gallus [Scott-Woo 1988]
- 0.00067 µmol/min/mg; Bos taurus [Ishiguro 1992]
- 0.00069 µmol/min/mg (purified enzyme in presence of Ca2+ with substrate histone IIIS); Funaria hygrometrica [D'Souza 2003]
- 0.00073 µmol/min/mg (autophosphorylation); Gallus gallus [Scott-Woo 1988]
- 0.0035 µmol/min/mg (purified enzyme); Candida albicans [Dhillon 2003]
- 0.004-0.022 µmol/min/mg (recombinant nonphosphorylated, calmodulin-binding-residue mutants); Homo sapiens [Chow 2005]
- 0.035 µmol/min/mg (purified recombinant CaM-K1delta); Homo sapiens [Ishikawa 2003]
- 0.8-1 µmol/min/mg (microtubule associated protein 2 as substrate); Rattus norvegicus [Boulton 1991]
- 0.98 µmol/min/mg (purified recombinant CaM-K1delta phosphorylated by CaM-KKalpha); Homo sapiens [Ishikawa 2003]
- 3 µmol/min/mg (myelin basic protein as substrate); Rattus norvegicus [Boulton 1991]

Function:
- CAMKIV structure-function analysis, pH dependence, molecular dynamics simulations and three-dimensional structure analysis, overview; Homo sapiens [Naz 2016a]
- modelling of two stable states for CCaMK: an inactive form that predominates at basal Ca2+ concentrations and involves a hydrogen bond network between the CaM binding and kinase domains and an active form that predominates during Ca2+ oscillations associated with CaM binding. The hydrogen bond between phosphorylated Thr271 and Ser322 is the predominant stabilizing bond at the inactive fold in Medicago truncatula CCaMK; Medicago truncatula [Miller 2013]
- evolution (calcium/calmodulin-dependent protein kinase IV (CAMKIV) is a member of Ser/Thr protein kinase family); Homo sapiens [Naz 2016a]
- evolution (the enzyme belongs to the serine/threonine protein kinase family); Homo sapiens [Naz 2016b]
- malfunction (CaMKIIalpha inhibition protects from NO-induced neuronal cell death. Isozyme mutation of either site, Cys280 or Cys289, abolishes autonomous Ca2+-independent activity of the isozyme); Rattus norvegicus [Coultrap 2014]
- malfunction (Camk2b-/- mice, which lack the beta isoform of calcium/calmodulin-dependent protein kinase 2 (CAMK2B), show very severe locomotion deficits, while global deletion of Camk2b in the adult mouse causes only mild locomotion deficits, suggesting that the severe locomotion deficits of Camk2b-/- mice are largely of developmental origin. Early onset deletion of Camk2b in cerebellum, striatum or forebrain do not recapitulate the locomotion deficits, suggesting that these deficits cannot be attributed to a single brain area. Most hippocampal phenotypes observed in Camk2b-/- mutants require CAMK2B protein, but not its enzymatic function); Mus musculus [Kool 2016]
- malfunction (after CASK silencing, single calcium channel recordings show an increase of the voltage-gated calcium channel Cav1.2 open probability explaining the increase of the whole-cell current); Homo sapiens [Nafzger 2016]
- malfunction (autoactivation of CCaMK by mutation of Thr271. The complete absence of the EF-hand domains leads to unregulated Thr271 phosphorylation and deactivation of the protein); Medicago truncatula [Miller 2013]
- malfunction (calcium/calmodulin-dependent protein kinase 2 inhibition or knockdown ameliorates the basic calcium phosphate-induced changes in sry-box 9, indian hedgehog, type X collagen, interleukin-6 and matrix metalloproteinase 13 expression); Homo sapiens [Rong 2019]
- malfunction (chronic overactivity of CaMKII is associated with left ventricular hypertrophy and dysfunction and lethal arrhythmias); Cavia porcellus [Aiba 2010]
- malfunction (exogenous expression of different cRNAs in isozyme-deficient Camk2gamma-/- eggs shows that the other multifunctional CaM kinases, CaMKI, and CaMKIV, are not capable of substituting CaMKIIgamma to initiate cell cycle resumption in response to a rise in intracellular Ca2+. Exogenous expression of Camk2g or Camk2d results in activation of nearly 80% of Camk2g-/- MII eggs after stimulation with SrCl2. None of the Camk2g-/- MII eggs expressing Camk1 or Camk4 activate in response to SrCl2 treatment. Expression of catalytically inactive CaMKIIgamma mutant K43M in Camk2g-/- eggs to the same level as wild-type Camk2g does not result in EMI2 degradation. Expression of a constitutively active form of Camk4 (ca-Camk4), but not Camk1, triggers egg activation. Female mice lacking CaMKIIgamma are infertile, due to their inability to exit the metaphase II arrest, but they appear morphologically normal); Mus musculus [Medvedev 2014]
- malfunction (knockdown or pharmacological inhibition of CaMKK2 produces phenotypes expected of Akt inhibition, including reductions in cell growth and cell viability and in the regulation of Akt downstream targets involved in G1/S transition and apoptosis. CaMKK2 knockdown or inhibition decreases Akt phosphorylation at Thr308 and Ser473); Homo sapiens [Gocher 2017]
- malfunction (loss of either CMK1 or CMK2, or both results in increased expression of cell wall integrity-related genes under Calcofluor white (CFW) treatment. Disruption of either CMK1 or CMK2, or both not only leads to a significant increase of intracellular reactive oxygen species levels, but also leads to a decrease of the mitochondrial membrane potential, suggesting the important roles that CaMKs play in the maintenance of the mitochondrial function. The expression of PGA13, ECM331, DFG5 and CRH11 in cmk2DELTA/DELTA and cmk1DELTA/Dcmk2DELTA/DELTA cells is remarkably upregulated compared with the wild-type strain, while no obvious differences are observed in cmk1DELTA/DELTA cells); Candida albicans [Ding 2014]
- malfunction (overexpression and mutation in CAMKIV as well as change in Ca2+ concentration is associated with numerous neurodegenerative diseases and cancers); Homo sapiens [Naz 2016a]
- malfunction (the DELTAcamk-1/DELTAcamk-2, DELTAcamk-4/DELTAcamk-2, and DELTAcamk-3/DELTAcamk-2 double mutants display slow growth phenotype, reduced aerial hyphae, decreased thermotolerance, and increased sensitivity to oxidative stress, revealing the genetic interactions among these kinases); Neurospora crassa [Kumar 2014]
- malfunction (the knockdown of isoform CaMKII does not suppress the expression of 20-hydroxyecdysone response genes, such as ECR, USP1, and HR3, in Nilaparvata lugens); Nilaparvata lugens [Wang 2019]
- malfunction (the survival of DELTAcamk-2 mutant is increased in induced thermotolerance and oxidative stress conditions. The DELTAcamk-1/DELTAcamk-2, DELTAcamk-4/DELTAcamk-2, and DELTAcamk-3/DELTAcamk-2 double mutants display slow growth phenotype, reduced aerial hyphae, decreased thermotolerance, and increased sensitivity to oxidative stress, revealing the genetic interactions among these kinases); Neurospora crassa [Kumar 2014]
- metabolism (both signaling by nitric oxide (NO) and by isozyme CaMKIIalpha are implicated in two opposing forms of synaptic plasticity underlying learning and memory, as well as in excitotoxic/ischemic neuronal cell death); Rattus norvegicus [Coultrap 2014]
- metabolism (in human hypertrophy, both CaMKII and PKA functionally regulate RyR2 and may induce SR Ca2+ leak. In the transition from hypertrophy to heart failure, the diastolic Ca2+ leak increases and disturbed Ca2+ cycling occurs. This is associated with an increase in CaMKII- but not PKA-dependent RyR2 phosphorylation. PKA-dependent RyR2 phosphorylation is not increased in heart failure and is independent of previous beta-blocker treatment. In heart failure, CaMKII inhibition but not inhibition of PKA yields a reduction of the SR Ca2+ leak. PKA inhibition further reduced SR Ca2+ load and systolic Ca2+ transients. CaMKII inhibition may thus reflect a promising therapeutic target for the treatment of arrhythmias and contractile dysfunction); Homo sapiens [Fischer 2013]
- metabolism (the enzyme cooperatively regulates Ca2+-signaling in Coprinopsis cinerea); Coprinopsis cinerea [Yamashita 2018]
- physiological function (CAMKII can have both structural and enzymatic functions in the brain. CAMK2B plays an important role in controlling the direction of synaptic plasticity at the parallel fiber. Normal locomotion requires calcium/calmodulin mediated activation of isozyme CAMK2B, but CAMK2B autonomous activity is largely dispensable. Molecular, temporal and region-specific role of CAMK2B in locomotion); Mus musculus [Kool 2016]
- physiological function (Ca2+/calmodulin-dependent protein kinase Ialpha is known as a downstream Ca2+/calmodulin-dependent protein kinase kinase effector, contributes to the aryl hydrocarbon receptor cascade); Homo sapiens [Monteiro 2008]
- physiological function (CaMKII is capable of regulating the activities of many ion channels and receptors); Mus musculus [Luo 2008]
- physiological function (CaMKIIgamma, the predominant CaMKII isoform in mouse eggs, controls egg activation by regulating cell cycle resumption. Degradation of EMI2 following its phosphorylation specifically by CaMKII is mechanistically linked to and promotes cell cycle resumption in MII eggs); Mus musculus [Medvedev 2014]
- physiological function (In hypertrophy, Ca2+/calmodulin-dependent protein kinase II (CaMKII) and protein kinase A (PKA) both phosphorylated RyR2 at levels that were not different from healthy myocardium. In heart failure, the sarcoplasmic reticulum Ca2+ leak is nearly doubled compared with hypertrophy, which leads to reduced systolic Ca2+ transients, a depletion of sarcoplasmic reticulum Ca2+ storage and elevated diastolic Ca2+ levels. This is accompanied by a significantly increased CaMKII-dependent phosphorylation of RyR2. In heart failure, CaMKII inhibition but not inhibition of PKA yields a reduction of the sarcoplasmic reticulum Ca2+ leak); Homo sapiens [Fischer 2013]
- physiological function (a complex of CaMKII and CaV2.1 channels is required for short term synaptic plasticity. Calmodulin regulation of Ca2+ channels mediates short term synaptic plasticity and CaMKII bound to CaV2.1 may regulate synaptic plasticity. Binding of CaMKII to CaV2.1 channels induces Ca2+-independent kinase activity); Homo sapiens [Magupalli 2013]
- physiological function (all CaMKII isoenzymes are implicated in a wide variety of cellular processes, which include a critical regulatory role in actin cytoskeletal assembly. All isoforms inhibit polymerization of actin in the order of decreasing effictivenes: CaMKIIbeta, CaMKIIgamma, CaMKIIdelta, CaMKIIalpha. Ca2+/CaM activation of all kinase isoforms produces a robust increase in actin polymerization that surpasses the rates of polymerization in the absence of kinase inhibition); Rattus norvegicus [Hoffman 2013]
- physiological function (all CaMKII isoenzymes are implicated in a wide variety of cellular processes, which include a critical regulatory role in actin cytoskeletal assembly. All isoforms inhibit polymerization of actin in the order of decreasing effictivenes: CaMKIIbeta, CaMKIIgamma, CaMKIIdelta, CaMKIIalpha. Ca2+/CaM activation of all kinase isoforms produces a robust increase in actin polymerization that surpasses the rates of polymerization in the absence of kinase inhibition. The beta isoform bundles actin filaments and sequesters actin monomers in an activity-dependent manner); Rattus norvegicus [Hoffman 2013]
- physiological function (all CaMKII isoenzymes are implicated in a wide variety of cellular processes, which include a critical regulatory role in actin cytoskeletal assembly. All isoforms inhibit polymerization of actin in the order of decreasing effictivenes: CaMKIIbeta, CaMKIIgamma, CaMKIIdelta, CaMKIIalpha. Ca2+/CaM activation of all kinase isoforms produces a robust increase in actin polymerization that surpasses the rates of polymerization in the absence of kinase inhibition. The delta isoform of CaMKII bundles F-actin filaments); Homo sapiens [Hoffman 2013]
- physiological function (all CaMKII isoenzymes are implicated in a wide variety of cellular processes, which include a critical regulatory role in actin cytoskeletal assembly. All isoforms inhibit polymerization of actin in the order of decreasing effictivenes: CaMKIIbeta, CaMKIIgamma, CaMKIIdelta, CaMKIIalpha. Ca2+/CaM activation of all kinase isoforms produces a robust increase in actin polymerization that surpasses the rates of polymerization in the absence of kinase inhibition. The gamma isoform induces a layered structure in filaments); Homo sapiens [Hoffman 2013]
- physiological function (calcium/calmodulin-dependent protein kinase IV enhances osteoclast differentiation via the up-regulation of Notch1 protein stability); Mus musculus [Choi 2013]
- physiological function (camk-1 is essential for growth, circadian clock, and full fertility in Neurospora crassa playing a recessive role in sexual development. The Ca2+/CaMK isozymes are involved in growth, thermotolerance, oxidative stress tolerance, and fertility in Neurospora crassa); Neurospora crassa [Kumar 2014]
- physiological function (camk-2 is essential for full fertility in Neurospora crassa playing a recessive role in sexual development. The Ca2+/CaMK isozymes are involved in growth, thermotolerance, oxidative stress tolerance, and fertility in Neurospora crassa); Neurospora crassa [Kumar 2014]
- physiological function (enzyme CAMKIV is regulated by the calcium-calmodulin dependent signal through a secondary messenger, Ca2+, which leads to the activation of its autoinhibited form); Homo sapiens [Naz 2016a]
- physiological function (enzyme activity contributes to basic calcium phosphate crystal-induced changes in chondrocyte phenotypic marker expression); Homo sapiens [Rong 2019]
- physiological function (generation of Ca2+-independent activity after Thr286 autophosphorylation is a vital step in regulating synaptic plasticity and learning and memory); Mus musculus [Coultrap 2010]
- physiological function (in early Xenopus embryos, CamKII contributes to the establishment of the dorsoventral body axis. During gastrulation, CamKII regulates the separation of mesoderm and ectoderm and is required for convergent extension movements of the dorsal mesoderm. CamKII isoforms interact differentially with the three vertebrate dishevelled proteins, detailed overview. CamKII interacts with dishevelled Dvl2 but not with Dvl1, and Dvl2 is necessary to mediate CamKII function downstream of Dvl1 in convergent extension movements in Xenopus gastrulation. Dvl1 is required for the activation of CamKII and PKC in the wingless/integrated-1 protein (Wnt)/Ca2+ pathway. CamKII preferentially interacts with Dvl2, and Dvl2 strongly interacts with CamKIIdelta and additionally with CamKIIbeta and CamKIIalpha. CamKIIgamma does not interact with any Dvl isoform and Dvl1 does not interact with any of the CamKII isoforms. Interaction between endogenous CamKII and Dvl3 occurs only after Wnt-5a stimulation and at a much lower level than in Dvl2 immunoprecipitates); Xenopus laevis [Gentzel 2015]
- physiological function (in early Xenopus embryos, CamKII contributes to the establishment of the dorsoventral body axis. During gastrulation, CamKII regulates the separation of mesoderm and ectoderm and is required for convergent extension movements of the dorsal mesoderm. CamKII isoforms interact differentially with the three vertebrate dishevelled proteins, detailed overview. CamKII interacts with dishevelled Dvl2 but not with Dvl1, and Dvl2 is necessary to mediate CamKII function downstream of Dvl1 in convergent extension movements in Xenopus gastrulation. Dvl1 is required for the activation of CamKII and PKC in the wingless/integrated-1 protein (Wnt)/Ca2+ pathway. CamKII preferentially interacts with Dvl2, and Dvl2 strongly interacts with CamKIIdelta and additionally with CamKIIbeta and CamKIIalpha. CamKIIgamma does not interact with any Dvl isoform. and Dvl1 does not interact with any of the CamKII isoforms. Interaction between endogenous CamKII and Dvl3 occurs only after Wnt-5a stimulation and at a much lower level than in Dvl2 immunoprecipitates. The protein complex of Arrb2-Dvl2 and CamKIIdelta regulates convergent extension movements. Enhanced CamKII autophosphorylation in Dvl3-morphant embryos, the convergent extension phenotype in Dvl3-depleted explants is rescued by overexpression of dnCamKIIdelta. In Dvl1/Dvl2 double-morphant embryos, coexpression of CamKIIdelta restores elongation but not constriction of the explants, a phenotype highly reminiscent of the single Dvl2-knockdown phenotype); Xenopus laevis [Gentzel 2015]
- physiological function (isozyme Ca2+/calmodulin-dependent protein kinase IIalpha mediates both long-term potentiation and depression of synaptic strength, as well as excitotoxic neuronal cell death during ischemia, regulation of CaMKII by another second messenger system. For CaMKIIalpha, these functions specifically involve also Ca2+-independent autonomous activity, traditionally generated by Thr286 autophosphorylation. NO-induced S-nitrosylation of CaMKIIalpha also directly generates autonomous activity); Rattus norvegicus [Coultrap 2014]
- physiological function (molecular mechanisms of protein kinase regulation by calcium/calmodulin, overview. CASK negatively regulates the cardiac Cav1.2 calcium current expressed in mammalian cell lines via the modulation of the open channel probability. The enzyme interacts and co-localizes with the presynaptic N-type voltage-dependent calcium channel (Cav2.2) in mature hippocampal neurons. CASK has a major role in neurological disorder called X-linked mental retardation); Homo sapiens [Nafzger 2016]
- physiological function (phosphorylation of Kir6.2 subunit of cardiac ATP-sensitive potassium channels promotes endocytosis of cardiac ATP-sensitive potassium channels. This mechanism couples the surface expression of cardiac ATP-sensitive potassium channel with calcium signaling); Mus musculus [Sierra 2013]
- physiological function (the Ca2+/CaMK isozymes are involved in growth, thermotolerance, oxidative stress tolerance, and fertility in Neurospora crassa); Neurospora crassa [Kumar 2014]
- physiological function (the differential calcium binding affinities of the EF-hand domains compared with those of calmodulin suggest that enzyme CCaMK is maintained in the inactive state at basal calcium concentrations and is activated via calmodulin binding during calcium oscillations. Recombinant expression of the kinase domain of CCaMK alone gives rise to spontaneous nodulation 8 weeks after root transformation, but in the absence of rhizobia. The binding of Ca2+ negatively regulates CCaMK by enhancing Thr271 phosphorylation, while binding of calmodulin activates it, the enzyme remains inactive at basal Ca2+ concentrations and becomes activated during Ca2+ spiking. Enzyme regulation modelling, overview); Medicago truncatula [Miller 2013]
- physiological function (the enzyme (BnaCPK2) plays an important role in reactive oxygen species and cell death control through interacting with respiratory burst oxidase homolog D (RbohD)); Brassica napus [Wang 2018]
- physiological function (the enzyme (CaMKK2) regulates the growth and viability of OVCa cells); Homo sapiens [Gocher 2017]
- physiological function (the enzyme appears to moderate gastrointestinal smooth muscle cell excitability. Prolonging the activities of Ca2+-sensitive K+ channels in the plasma membrane of gastrointestinal smooth muscle cells is an important regulatory mechanism carried out by the enzyme. It also may facilitate transcription factor activities by the neutralization of histone deacetylase 4 by phosphorylation, which may contribute to the phenotypic plasticity of gastrointestinal smooth muscle cells); Rattus norvegicus [Perrino 2011]
- physiological function (the enzyme can positively regulate NADPH oxidase 5 activity via the phosphorylation of Ser475. The ability of Ca2+/calmodulin-dependent protein kinase to regulate NADPH oxidase 5 activity may be significant in the regulation of production of reactive oxygen species that occurs downstream of calcium-mobilizing agonists such as angiotensin II); Homo sapiens [Pandey 2011]
- physiological function (the enzyme is a member of the CaMK cascade that mediates the response to intracellular Ca2+ elevation); Homo sapiens [Kukimoto-Niino 2011]
- physiological function (the enzyme is associated with cerebral hypoxia, cancer, and neurodegenerative diseases); Homo sapiens [Jameel 2017]

References:
[Boulton 1991] Boulton, T.G.; Gregory, J.S.; Cobb, M.H. Purification and properties of extracellular signal-regulated kinase 1, an insulin-stimulated microtubule-associated protein 2 kinase (1991), Biochemistry, 30, 278-286.
[Hoshi 1989] Hoshi, M.; Nishida, E.; Sakai, H. Characterization of a mitogen-activated, Ca2+-sensitive microtubule-associated protein-2 kinase (1989), Eur. J. Biochem., 184, 477-486.
[Ishiguro 1992] Ishiguro, K.; Takamatsu, M.; Tomizawa, K.; Omori, A.; Takahashi, M.; Arioka, M.; Uchida, T.; Imahori, K. Tau protein kinase I converts normal tau protein into A68-like component of paired helical filaments (1992), J. Biol. Chem., 267, 10897-10901.
[Kemp 1991] Kemp, B.E.; Pearson, R.B.; House, M. Pseudosubstrate-based peptide inhibitors (1991), Methods Enzymol., 201, 287-304.
[Scott-Woo 1988] Scott-Woo, G.C.; Walsh, M.P. Autophosphorylation of smooth-muscle caldesmon (1988), Biochem. J., 252, 463-472.
[Ikebe 1990] Ikebe, M.; Reardon, S.; Scott-Woo, G.C.; Zhou, Z.; Koda, Y. Purification and characterization of calmodulin-dependent multifunctional protein kinase from smooth muscle: isolation of caldesmon kinase (1990), Biochemistry, 29, 11242-11248.
[Yamauchi 2005] Yamauchi, T. Neuronal Ca2+/calmodulin-dependent protein kinase II - discovery, progress in a quarter of a century, and perspective: implication for learning and memory (2005), Biol. Pharm. Bull., 28, 1342-1354.
[Toscano 2005] Toscano, C.D.; O'Callaghan, J.P.; Guilarte, T.R. Calcium/calmodulin-dependent protein kinase II activity and expression are altered in the hippocampus of Pb2+-exposed rats (2005), Brain Res., 1044, 51-58.
[Ishikawa 2003] Ishikawa, Y.; Tokumitsu, H.; Inuzuka, H.; Murata-Hori, M.; Hosoya, H.; Kobayashi, R. Identification and characterization of novel components of a Ca2+/calmodulin-dependent protein kinase cascade in HeLa cells (2003), FEBS Lett., 550, 57-63.
[Chow 2005] Chow, F.A.; Anderson, K.A.; Noeldner, P.K.; Means, A.R. The autonomous activity of calcium/calmodulin-dependent protein kinase IV is required for its role in transcription (2005), J. Biol. Chem., 280, 20530-20538.
[D'Souza 2003] D'Souza, J.S.; Johri, M.M. Purification and characterization of a Ca2+-dependent/calmodulin-stimulated protein kinase from moss chloronema cells (2003), J. Biosci., 28, 223-233.
[Li 2005] Li, H.; Aluko, R.E. Kinetics of the inhibition of calcium/calmodulin-dependent protein kinase II by pea protein-derived peptides (2005), J. Nutr. Biochem., 16, 656-662.
[Dhillon 2003] Dhillon, N.K.; Sharma, S.; Khuller, G.K. Biochemical characterization of Ca2+/calmodulin dependent protein kinase from Candida albicans (2003), Mol. Cell. Biochem., 252, 183-191.
[Ma 2004] Ma, L.; Liang, S.; Jones, R.L.; Lu, Y.T. Characterization of a novel calcium/calmodulin-dependent protein kinase from tobacco (2004), Plant Physiol., 135, 1280-1293.
[Aiba 2010] Aiba, T.; Hesketh, G.G.; Liu, T.; Carlisle, R.; Villa-Abrille, M.C.; ORourke, B.; Akar, F.G.; Tomaselli, G.F. Na+ channel regulation by Ca2+/calmodulin and Ca2+/calmodulin-dependent protein kinase II in guinea-pig ventricular myocytes (2010), Cardiovasc. Res., 85, 454-463.
[Monteiro 2008] Monteiro, P.; Gilot, D.; Langouet, S.; Fardel, O. Activation of the aryl hydrocarbon receptor by the calcium/calmodulin-dependent protein kinase kinase inhibitor 7-oxo-7H-benzimidazo[2,1-a]benz[de]isoquinoline-3-carboxylic acid (STO-609) (2008), Drug Metab. Dispos., 36, 2556-2563.
[Luo 2008] Luo, F.; Yang, C.; Chen, Y.; Shukla, P.; Tang, L.; Wang, L.X.; Wang, Z.J. Reversal of chronic inflammatory pain by acute inhibition of Ca2+/calmodulin-dependent protein kinase II (2008), J. Pharmacol. Exp. Ther., 325, 267-275.
[Huynh 2011] Huynh, Q.K.; Pagratis, N. Kinetic mechanisms of Ca++/calmodulin dependent protein kinases (2011), Arch. Biochem. Biophys., 506, 130-136.
[Perrino 2011] Perrino, B.A. Regulation of gastrointestinal motility by Ca2+/calmodulin-stimulated protein kinase II (2011), Arch. Biochem. Biophys., 510, 174-181.
[Hoffman 2013] Hoffman, L.; Farley, M.M.; Waxham, M.N. Calcium-calmodulin-dependent protein kinase II isoforms differentially impact the dynamics and structure of the actin cytoskeleton (2013), Biochemistry, 52, 1198-1207.
[Choi 2013] Choi, Y.H.; Ann, E.J.; Yoon, J.H.; Mo, J.S.; Kim, M.Y.; Park, H.S. Calcium/calmodulin-dependent protein kinase IV (CaMKIV) enhances osteoclast differentiation via the up-regulation of Notch1 protein stability (2013), Biochim. Biophys. Acta, 1833, 69-79.
[Coultrap 2010] Coultrap, S.J.; Buard, I.; Kulbe, J.R.; DellAcqua, M.L.; Bayer, K.U. CaMKII autonomy is substrate-dependent and further stimulated by Ca2+/calmodulin (2010), J. Biol. Chem., 285, 17930-17937.
[Kukimoto-Niino 2011] Kukimoto-Niino, M.; Yoshikawa, S.; Takagi, T.; Ohsawa, N.; Tomabechi, Y.; Terada, T.; Shirouzu, M.; Suzuki, A.; Lee, S.; Yamauchi, T.; Okada-Iwabu, M.; Iwabu, M.; Kadowaki, T.; Minokoshi, Y.; Yokoyama, S. Crystal structure of the Ca2+/calmodulin-dependent protein kinase kinase in complex with the inhibitor STO-609 (2011), J. Biol. Chem., 286, 22570-22579.
[Sierra 2013] Sierra, A.; Zhu, Z.; Sapay, N.; Sharotri, V.; Kline, C.F.; Luczak, E.D.; Subbotina, E.; Sivaprasadarao, A.; Snyder, P.M.; Mohler, P.J.; Anderson, M.E.; Vivaudou, M.; Zingman, L.V.; Hodgson-Zingman, D.M. Regulation of cardiac ATP-sensitive potassium channel surface expression by calcium/calmodulin-dependent protein kinase II (2013), J. Biol. Chem., 288, 1568-1581.
[Pandey 2011] Pandey, D.; Gratton, J.P.; Rafikov, R.; Black, S.M.; Fulton, D.J. Calcium/calmodulin-dependent kinase II mediates the phosphorylation and activation of NADPH oxidase 5 (2011), Mol. Pharmacol., 80, 407-415.
[Kumar 2014] Kumar, R.; Tamuli, R. Calcium/calmodulin-dependent kinases are involved in growth, thermotolerance, oxidative stress survival, and fertility in Neurospora crassa (2014), Arch. Microbiol., 196, 295-305.
[Ding 2014] Ding, X.; Yu, Q.; Zhang, B.; Xu, N.; Jia, C.; Dong, Y.; Chen, Y.; Xing, L.; Li, M. The type II Ca2+/calmodulin-dependent protein kinases are involved in the regulation of cell wall integrity and oxidative stress response in Candida albicans (2014), Biochem. Biophys. Res. Commun., 446, 1073-1078.
[Naz 2016a] Naz, H.; Shahbaaz, M.; Bisetty, K.; Islam, A.; Ahmad, F.; Hassan, M.I. Effect of pH on the structure, function, and stability of human calcium/calmodulin-dependent protein kinase IV: combined spectroscopic and MD simulation studies (2016), Biochem. Cell Biol., 94, 221-228.
[Naz 2016b] Naz, H.; Jameel, E.; Hoda, N.; Shandilya, A.; Khan, P.; Islam, A.; Ahmad, F.; Jayaram, B.; Hassan, M.I. Structure guided design of potential inhibitors of human calcium-calmodulin dependent protein kinase IV containing pyrimidine scaffold (2016), Bioorg. Med. Chem. Lett., 26, 782-788.
[Nafzger 2016] Nafzger, S.; Rougier, J.S. Calcium/calmodulin-dependent serine protein kinase CASK modulates the L-type calcium current (2016), Cell Calcium, 61, 10-21.
[Medvedev 2014] Medvedev, S.; Stein, P.; Schultz, R.M. Specificity of calcium/calmodulin-dependent protein kinases in mouse egg activation (2014), Cell Cycle, 13, 1482-1488.
[Fischer 2013] Fischer, T.H.; Herting, J.; Tirilomis, T.; Renner, A.; Neef, S.; Toischer, K.; Ellenberger, D.; Foerster, A.; Schmitto, J.D.; Gummert, J.; Schoendube, F.A.; Hasenfuss, G.; Maier, L.S.; Sossalla, S. Ca2+/calmodulin-dependent protein kinase II and protein kinase A differentially regulate sarcoplasmic reticulum Ca2+ leak in human cardiac pathology (2013), Circulation, 128, 970-981.
[Magupalli 2013] Magupalli, V.; Mochida, S.; Yan, J.; Jiang, X.; Westenbroek, R.; Nairn, A.; Scheuer, T.; Catterall, W. Ca2+-independent activation of Ca2+/Calmodulin-dependent protein kinase II bound to the C-terminal domain of CaV2.1 calcium channels (2013), J. Biol. Chem., 288, 4637-4648.
[Coultrap 2014] Coultrap, S.J.; Bayer, K.U. Nitric oxide induces Ca2+-independent activity of the Ca2+/calmodulin-dependent protein kinase II (CaMKII) (2014), J. Biol. Chem., 289, 19458-19465.
[Gentzel 2015] Gentzel, M.; Schille, C.; Rauschenberger, V.; Schambony, A. Distinct functionality of dishevelled isoforms on Ca2+/calmodulin-dependent protein kinase 2 (CamKII) in Xenopus gastrulation (2015), Mol. Biol. Cell, 26, 966-977.
[Miller 2013] Miller, J.B.; Pratap, A.; Miyahara, A.; Zhou, L.; Bornemann, S.; Morris, R.J.; Oldroyd, G.E. Calcium/calmodulin-dependent protein kinase is negatively and positively regulated by calcium, providing a mechanism for decoding calcium responses during symbiosis signaling (2013), Plant Cell, 25, 5053-5066.
[Kool 2016] Kool, M.; Van De Bree, J.; Bodde, H.; Elgersma, Y.; Van Woerden, G. The molecular, temporal and region-specific requirements of the beta isoform of calcium/calmodulin-dependent protein kinase type 2 (CAMK2B) in mouse locomotion (2016), Sci. Rep., 6, 26989.
[Yamashita 2018] Yamashita, M.; Sueyoshi, N.; Yamada, H.; Katayama, S.; Senga, Y.; Takenaka, Y.; Ishida, A.; Kameshita, I.; Shigeri, Y. Characterization of CoPK02, a Ca2+/calmodulin-dependent protein kinase in mushroom Coprinopsis cinerea (2018), Biosci. Biotechnol. Biochem., 82, 1335-1343 .
[Rong 2019] Rong, J.; Pool, B.; Zhu, M.; Munro, J.; Cornish, J.; McCarthy, G.M.; Dalbeth, N.; Poulsen, R. Basic calcium phosphate crystals induce osteoarthritis-associated changes in phenotype markers in primary human chondrocytes by a calcium/calmodulin kinase 2-dependent mechanism (2019), Calcif. Tissue Int., 104, 331-343 .
[Jameel 2017] Jameel, E.; Naz, H.; Khan, P.; Tarique, M.; Kumar, J.; Mumtazuddin, S.; Ahamad, S.; Islam, A.; Ahmad, F.; Hoda, N.; Hassan, M. Design, synthesis, and biological evaluation of pyrimidine derivatives as potential inhibitors of human calcium/calmodulin-dependent protein kinase IV (2017), Chem. Biol. Drug Des., 89, 741-754 .
[Wang 2018] Wang, W.; Zhang, H.; Wei, X.; Yang, L.; Yang, B.; Zhang, L.; Li, J.; Jiang, Y. Functional characterization of calcium-dependent protein kinase (CPK) 2 gene from oilseed rape (Brassica napus L.) in regulating reactive oxygen species signaling and cell death control (2018), Gene, 651, 49-56 .
[Wang 2019] Wang, W.X.; Lai, F.X.; Wan, P.J.; Fu, Q.; Zhu, T.H. Molecular characterization of Ca2+/calmodulin-dependent protein kinase II isoforms in three rice planthoppers - Nilaparvata lugens, Laodelphax striatellus, and Sogatella furcifera (2019), Int. J. Mol. Sci., 20, 3014 .
[Gocher 2017] Gocher, A.; Azabdaftari, G.; Euscher, L.; Dai, S.; Karacosta, L.; Franke, T.; Edelman, A. Akt activation by Ca2+/calmodulin-dependent protein kinase kinase 2 (CaMKK2) in ovarian cancer cells (2017), J. Biol. Chem., 292, 14188-14204 .